A KEGG ortholog group

## Pathways
Ribosome (map03010)

## Functional classification
KEGG Orthology (KO) > Brite Hierarchies > Protein families: genetic information processing > Ribosome
Ribosome > Ribosomal proteins > Mitochondria/ Chloroplast > Small subunit
Ribosome > Ribosomal proteins > Bacteria > Small subunit
Ribosome > Ribosomal proteins > Archaea > Small subunit
Ribosomal proteins [br01610.html] > Ribosomal proteins in prokaryotes and eukaryotes

The ortholog described above: small subunit ribosomal protein S15
KEGG ortholog K02956
Symbol: RP-S15, MRPS15, rpsO

## Genes in model organisms
Homo sapiens (human): MRPS15
Mus musculus (house mouse): Mrps15
Drosophila melanogaster (fruit fly): bonsai
Caenorhabditis elegans (nematode): mrps-15
Saccharomyces cerevisiae (budding yeast): MRPS28
Arabidopsis thaliana (thale cress): rps15
Escherichia coli K-12 MG1655: rpsO
Bacillus subtilis subsp. subtilis 168: rpsO
Rattus norvegicus (rat): Mrps15
Danio rerio (zebrafish): mrps15
Schizosaccharomyces pombe (fission yeast): mrps28
Oryza sativa japonica (Japanese rice): rps15
Mycobacterium tuberculosis H37Rv: rpsO
Pseudomonas aeruginosa PAO1: rpsO
Synechocystis sp. PCC 6803: rps15

## Cross-references
COG: COG0184
GO: 0005763 0022627

## References
Bubunenko M et al. Essentiality of ribosomal and transcription antitermination proteins analyzed by systematic gene replacement in Escherichia coli. J Bacteriol 189:2844-53 (2007) doi:10.1128/JB.01713-06
Galloni M. Bonsai, a ribosomal protein S15 homolog, involved in gut mitochondrial activity and systemic growth. Dev Biol 264:482-94 (2003) doi:10.1016/j.ydbio.2003.08.021
